A lipid-related gene of Homo sapiens (LIPID MAPS Proteome Database).

EC Number: 1.14.13.72
Summary: Sterol-C4-mehtyl oxidase-like protein was isolated based on its similarity to the yeast ERG25 protein. It contains a set of putative metal binding motifs with similarity to that seen in a family of membrane desaturases-hydroxylases. The protein is localized to the endoplasmic reticulum membrane and is believed to function in cholesterol biosynthesis. Alternatively spliced transcript variants encoding distinct isoforms have been found for this gene. [provided by RefSeq, Jul 2008]
Catalytic Activity: 3-beta-hydroxy-4-beta-methyl-5-alpha-cholest- 7-ene-4-alpha-carbaldehyde + NAD(P)H + O(2) = 3-beta-hydroxy-4- beta-methyl-5-alpha-cholest-7-ene-4-alpha-carboxylate + NAD(P)(+) + H(2)O.
Catalytic Activity: 4,4-dimethyl-5-alpha-cholest-7-en-3-beta-ol + NAD(P)H + O(2) = 4-beta-hydroxymethyl-4-alpha-methyl-5-alpha- cholest-7-en-3-beta-ol + NAD(P)(+) + H(2)O.
Catalytic Activity: 4-beta-hydroxymethyl-4-alpha-methyl-5-alpha- cholest-7-en-3-beta-ol + NAD(P)H + O(2) = 3-beta-hydroxy-4-beta- methyl-5-alpha-cholest-7-ene-4-alpha-carbaldehyde + NAD(P)(+) + 2 H(2)O.
Cofactor: Name=Fe cation; Xref=ChEBI
Pathway: Steroid biosynthesis; zymosterol biosynthesis; zymosterol from lanosterol: step 3/6.
Similarity: Belongs to the sterol desaturase family.
Subcellular Location: Endoplasmic reticulum membrane {ECO
BioCyc pathways: zymosterol biosynthesis
Reactome pathways: Cholesterol biosynthesis
GO function: C-4 methylsterol oxidase activity (TAS); iron ion binding (IEA)
GO process: cholesterol biosynthetic process (TAS); fatty acid biosynthetic process (IEA); fatty acid metabolic process (TAS); small molecule metabolic process (TAS); steroid metabolic process (TAS)
GO component: endoplasmic reticulum (TAS); endoplasmic reticulum membrane (TAS); integral component of membrane (TAS); plasma membrane (TAS)
Domains: Fatty_acid_hydroxylase

Name of this entry: MSMO1, methylsterol monooxygenase 1 (Homo sapiens).